MNXR189435: linalool,NADH:oxygen oxidoreductase (8-hydroxylating)

Reaction: AH2 + linalool + O2 = (6E)-8-hydroxylinalool + A + H2O
Not balanced or not checked.
Compounds:
- AH2 (MNXM1102421; seedM:cpd11610)
- linalool (MNXM1483; chebi:17580), C10H18O, charge 0, SMILES C=CC(C)(O)CCC=C(C)C
- O2 (MNXM735438; chebi:15379), O2, charge 0, SMILES O=O
- (6E)-8-hydroxylinalool (MNXM1963; chebi:15662), C10H18O2, charge 0, SMILES C=CC(C)(O)CC/C=C(\C)CO
- A (MNXM35; chebi:13193), H4*, charge 0, SMILES [H][*]([H])([H])[H]
- H2O (WATER; mnx:WATER), H2O, charge 0, SMILES [H]O[H]
EC numbers: 1.14.13.151 (Transferred entry: 1.14.14.84); 1.14.99.28 (Transferred entry: 1.14.14.84)

The same reaction in each source database:
- ModelSEED rxn06667 (linalool,NADH:oxygen oxidoreductase (8-hydroxylating); (8-hydroxylating); 3,7-Dimethylocta-1,6-dien-3-ol, hydrogen-donor:oxygen oxidoreductase; R04366): O2 + Linalool + AH2 = H2O + (E)-3,7-Dimethylocta-1,6-diene-3,8-diol + A
